Lmntd2 (MGI:MGI:1919250)
Organism: Mus musculus
Type: Gene Ontology causal activity model

Annotated activities:
- Lmntd2 acts causally upstream of or within positive regulation of mRNA splicing, via spliceosome [mutant phenotype: PMID 23636947]